Target: XBP1
Organism: Homo sapiens
Identifier: P17861
Protein name: X-box-binding protein 1

Regulation collected from pathway and interaction resources:
1. XBP1 (X-box-binding protein 1) activates XBP1 [DOMINO, HINT, HPRD, IntAct, Lit-BM-17, SIGNOR; PMID 12805554, 20102225, 23661758, 25239945]
2. ERN1 (Serine/threonine-protein kinase/endoribonuclease IRE1) activates XBP1 [KEGG, KEGG-MEDICUS, SIGNOR, SPIKE; PMID 31226023, 36001995, 18471544]
3. ESR1 (Estrogen receptor) activates XBP1 [HPRD, SPIKE, Wang; PMID 12954762, 12047351, 14605097]
4. CHEBI:18420+DIS3L+EXOSC1+EXOSC10+EXOSC2+EXOSC3+EXOSC4+EXOSC5+EXOSC6+EXOSC7+EXOSC8+EXOSC9 complex activates XBP1 [SIGNOR; PMID 30319453]
5. EP300 (Histone acetyltransferase p300) activates XBP1 [SIGNOR; PMID 20955178]
6. MAPK3 (Mitogen-activated protein kinase 3) acts on XBP1 [PhosphoSite, iPTMnet; PMID 23277279]
7. PSMA5 (Proteasome subunit alpha type-5) inhibits XBP1 [SIGNOR, SPIKE; PMID 19941857]
8. PSMA6 (Proteasome subunit alpha type-6) inhibits XBP1 [SIGNOR, SPIKE; PMID 19941857]
9. PSMA7 (Proteasome subunit alpha type-7) inhibits XBP1 [SIGNOR, SPIKE; PMID 19941857]
10. SIRT1 (NAD-dependent protein deacetylase sirtuin-1) inhibits XBP1 [SIGNOR; PMID 20955178]
11. SPIB (Transcription factor Spi-B) inhibits XBP1 [SPIKE; PMID 18552212]
12. Signalling regulators without a cited paper, each activates XBP1: CD40LG, SCYL1, TRAF2 [KEGG]; FOXA1, NCOA3, YBX1 [Wang]
13. Signalling regulators without a cited paper, each acts on XBP1: MAPK1, MAPK14 [iPTMnet]
14. ATF6 (Cyclic AMP-dependent transcription factor ATF-6 alpha) induces transcription of XBP1 [ExTRI, KEGG, KEGG-MEDICUS, NTNU.Curated, RegNetwork, SIGNOR, TRED, TRRUST, DoRothEA confidence A; PMID 12949534, 20003459, 24269637, 31226023]
15. PAX5 (Paired box protein Pax-5) represses transcription of XBP1 [DoRothEA-A, ExTRI, GEREDB, HOCOMOCO, HTRI, HTRIdb, TRRUST, DoRothEA confidence A; PMID 12524387, 17257674, 20483239, 8627152]
16. CEBPB (CCAAT/enhancer-binding protein beta) induces transcription of XBP1 [ExTRI, HOCOMOCO, TRRUST, DoRothEA confidence A; PMID 19490910, 19717648]
17. AR (Androgen receptor) regulates transcription of XBP1 [HTRIdb; PMID 20610535]
18. BACH2 (Transcription regulator protein BACH2) represses transcription of XBP1 [SIGNOR, TRRUST, DoRothEA confidence D; PMID 24821775]
19. BCL6 (B-cell lymphoma 6 protein) represses transcription of XBP1 [TRRUST, DoRothEA confidence D; PMID 24821775]
20. FOXP3 (Forkhead box protein P3) regulates transcription of XBP1 [HTRIdb; PMID 20554955]
21. HNF1A (Hepatocyte nuclear factor 1-alpha) induces transcription of XBP1 [ExTRI, NTNU.Curated; PMID 21784843]
22. SPIB (Transcription factor Spi-B) represses transcription of XBP1 [ExTRI, NTNU.Curated, TFe, DoRothEA confidence A; PMID 18552212]
23. STAT3 (Signal transducer and activator of transcription 3) induces transcription of XBP1 [TFactS; PMID 16293640]
24. Transcription factors without a cited paper, each regulates transcription of XBP1: CEBPA [HOCOMOCO, KEGG, PAZAR, DoRothEA confidence C]
25. hsa-miR-127 targets the mRNA of XBP1 [miR2Disease, miRTarBase, miRecords; PMID 19530237]
26. hsa-miR-214 targets the mRNA of XBP1 [miRTarBase; PMID 22359598]
27. hsa-miR-30a-3p targets the mRNA of XBP1 [miRTarBase; PMID 26572862]
28. hsa-miR-330 targets the mRNA of XBP1 [miRTarBase; PMID 32386518]
29. hsa-miR-34a targets the mRNA of XBP1 [miRTarBase; PMID 32531952]
30. Phosphorylation at Ser68 by MAPK3 [PhosphoSite]
31. Phosphorylation at Ser181 by MAPK3 [PhosphoSite]
32. Binding partners, no direction known: ATF6 [IntAct, SPIKE; PMID 20102225, 23661758, 16189514]; CEBPZ [KEGG]; FOS [HPRD, SPIKE; PMID 1903538, 16189514]

Intercellular roles and location: intracellular, transmembrane